Reaction: 4 UDP [side 1] + Cellulose (n=4 repeating units) [side 2] = 4 UDP-alpha-D-glucose [side 1] + H2O [side 1]
Not balanced or not checked. Transport between compartments.
Compounds:
- UDP (MNXM1102128; chebi:58223), C9H11N2O12P2, charge -3, SMILES O=C1C=CN([C@@H]2O[C@H](COP(=O)([O-])OP(=O)([O-])[O-])[C@@H](O)[C@H]2O)C(=O)N1
- Cellulose (n=4 repeating units) (MNXM147063; biggM:cell4)
- UDP-alpha-D-glucose (MNXM1364019; chebi:58885), C15H22N2O17P2, charge -2, SMILES O=C1C=CN([C@@H]2O[C@H](COP(=O)([O-])OP(=O)([O-])O[C@H]3O[C@H](CO)[C@@H](O)[C@H](O)[C@H]3O)[C@@H](O)[C@H]2O)C(=O)N1
- H2O (WATER; mnx:WATER), H2O, charge 0, SMILES [H]O[H]

The same reaction in each source database:
- BiGG: 4 H+ [cytosol] + 4 UDP C9H11N2O12P2 [cytosol] + Cellulose (n=4 repeating units) [periplasm] = H2O H2O [cytosol] + 4 UDPglucose [cytosol]

Names: Cellulose synthase UDP forming

Source identifiers: BiGG CELLS
MetaNetX MNXR155193
